Text mining of the figure suggests these Homo sapiens genes: KEAP1, GCLC, SOD1
Text mining of the figure suggests these Mus musculus genes: Keap1, 106821731, Nfe2l2, Nq1, Gclc

Caption: Schematic illustrating how Nrf-2 activation regulates phenotypic modulation. Under oxidative-stimulating conditions, Nrf-2 is activated and translocates into the nucleus. Nrf-2 signal pathway activation promotes expression of VSMC-specific markers SM22α and αSMA. The underlying mechanism may be that Nrf-2 upregulates expression levels of its downstream antioxidant enzymes and inhibits pro-inflammatory cytokines
Paper: Nrf-2 signaling inhibits intracranial aneurysm formation and progression by modulating vascular smooth muscle cell phenotype and function. Yuan Shi, et al. J Neuroinflammation. 2019;16:185. PMC6778377, F6
Pathway figure: Schematic illustrating how Nrf-2 activation regulates phenotypic modulation
